Pathway figure: Pathogenic mechanisms linking CRP isoforms to primary brain injury in hemorrhagic stroke
Paper: mCRP-Associated Vascular Pathophysiology in Progression and Outcome of Intracerebral Hemorrhage. Gabriela Șalari, et al. Int J Mol Sci. 2025 Jul;26(13). PMC12249605, F2
Candidate Homo sapiens genes, from OCR of the figure and alias matching: TNF, IL6, IL1B, MMP9, COL4A2, GSTM1

Caption: Pathogenic mechanisms linking CRP isoforms to primary brain injury in hemorrhagic stroke. Legend: Illustration of the pathogenic cascade in hemorrhagic stroke, highlighting the role of CRP isoforms. Systemic inflammation, mediated by IL-6, IL-1β, and TNF-α released from immune cells and dendritic cells, stimulates the hepatic synthesis of pentameric CRP. Upon encountering exposed phosphocholine on injured vascular membranes, pCRP dissociates into mCRP, which, via inflammatory, mechanical, and oxidative pathways, promotes locally astrocyte dysfunction, microglial activation, high endothelial permeability, MMP-9 release, and oxidative stress. These processes contribute to BBB disruption, vascular fragility, and ultimately to parenchymal damage via tissue necrosis, perihematomal edema, neuroinflammation, and neuronal loss in the setting of intracerebral hemorrhage
